Spontaneous abortion
Organism: Homo sapiens
Source: DisGeNet, disease

Members (109):
1. ACE2, ACKR4, AGTR1, AHR, ALPG, APOE, ARNT, CD163, CD164, CD226, CD68, CD69, CD7, CD82, CD84, CD8A, CEACAM1, CEACAM5, CEACAM6, CHIA, COL13A1, COL1A1, COL1A2, COL4A6, COL5A1, COL5A2, COL6A1, COL6A3, COL9A2, CRISP3, CSF3, CSRNP3, CXCL10, CYP1A1, CYP24A1, DHFR, DIAPH2-AS1, ECM1, ECM2, EMP1, FETUB, FGF7, FLRT3, FN1, FST, GLS, HABP2, HSD17B1, IFI35, IFI44
2. IFI6, IFNA10, IGF1, IGF2, IGFBP1, IGFBP3, IGFBP6, IL11, IL12B, IL16, IL1B, IL20RA, IL24, IL5RA, IL6, IL9, INHA, ITGB4, ITGB6, JAK2, KLK10, LAMA4, LGALS14, LGALS3, LIF, MAP2, MAPRE3, MGAT2, MGP, MMP11, MMP12, MMP15, MMP19, MMP26, MMP7, MUC4, NCAM1, PAEP, PCDHA3, PGF, PRLR, PTGIS, PTHLH, RBP4, SDF2L1, SERPINB3, SERPINB4, SPAG5, SST, TFRC
3. TGFB1, TGFBI, TGFBR1, TIMP2, TIMP3, TNFSF10, TNFSF13, TNR, TRAF1